SigA regulon (part 1 of 2)
Bacillus subtilis 168, DBTBS 4.1

RNA polymerase major Sigma-43 factor (Sigma A). Essential gene.

Regulator gene: RNA polymerase major sigma-43 factor (sigma-A)
Consensus sequence: TTGACA(-35)-N14-tgnTATAAT(-10)
Positions: relative to the transcription start

Activated targets (532):
- abnA, arabinan-endo-1,5-alpha-L-arabinase: site CTATTTTTTTGTCTGTACAAATTACAGCATAGTGACTACAATAAAGGGGATACCG at -48:+7, Raposo MP, et al. (2004): RG PE
- abrB, transcriptional regulator for transition state genes (AbrB-SurF): site TCTTACAATCAATAGTAAACAAAATGATTGACGATTATTGGAAACCTTGTTATGCT at -48:+8, Perego M, et al. (1988): PE NB RG; site TAGTAAACAAAATGATTGACGATTATTGGAAACCTTGTTATGCTATGAAGGTAAGGAT at -50:+8, Perego M, et al. (1988): PE NB RG, binding site mutation
- ackA, acetate kinase: site CAAGTTGACTTGAAAAGCCGACATGACAATGTTTAAATGGAAAAGTCAGA at -44:+6, Grundy FJ, et al. (1993): PE
- acsA, acetyl-CoA synthetase: site GGTTTATATTTTAAAAATTGAGAAGAATATGAATATATACTATAATAATTGTGACAACTTCAGCAAAGGG at -52:+18, Grundy FJ, et al. (1994): PE
Operon acuABC
  - acuA, protein acetyltransferase (acetylates AcsA): site AAAATATAAACCATGTTGAAAACGCTTTATAATTTGGTATTCTTAAAGAAGGCATGTATTTTTGATA at -49:+18, Grundy FJ, et al. (1994): PE
  - acuB, component of the acetyl-coenzyme A synthetase regulation pathway
  - acuC, protein deacetylase (regulates AcsA activity)
Operon adaAB
  - adaA, methylphosphotriester-DNA alkyltransferase and transcriptional regulator (AraC/XylS family): site ACATTCTAACCACCTTATTTTTTTCTATTTATGAGGTTATAGTGTAGTTATCAAGAATGCTAAACGG at -49:+18, Morohoshi F, et al. (1993): PE
  - adaB, O6-methylguanine-DNA methyltransferase; prophage 1 region
Operon addBA
  - addB, ATP-dependent deoxyribonuclease (subunit B): site ACCAATAGATCAGATTGGTCATTTTCGTCAACATTCGATAAAATATAGAGAGATAAAAAGAGAGGGGT at -48:+20, Haijema BJ, et al. (1995): PE
  - addA, ATP-dependent deoxyribonuclease (subunit A)
Operon ahpCF
  - ahpC, alkyl hydroperoxide reductase (small subunit): site TATGGCTTGACAAAAAATATATATTAATTAATAATTCATATATAATT at -41:+6, Antelmann H, et al. (1996): PE HM
  - ahpF, alkyl hydroperoxide reductase (large subunit)
- ald, L-alanine dehydrogenase (NAD-dependent): site TTTCTTAATCAAACAAAGAATTTTCCAAAATATCAAGCTACACTAAAAATATCACATATACAGGAGGA at -50:+18, Siranosian KJ, et al. (1993): PE
- alkA, DNA-3-methyladenine glycosylase; prophage 1 region: site GCAAGATAACAAAATGAGTAAAGATGATTATGTGATAAACTAATTTCAACCAGCGTGAGTTTTCT at -47:+18, Morohoshi F, et al. (1993): PE, dinucleotide primer experiment
Operon alsSD
  - alsS, alpha-acetolactate synthase: site GAATCGATATTGGAGGTCAATTTCCAAAGAGTGTATAGTGAAACTTATCACAAGATATTTAAA at -46:+17, Renna MC, et al. (1993): PE
- amhX, putative amidohydrolase: site TTAATTATTCTGAATAGTAGCAATATGTGCTATATTATATACAGCCTATCTTCCTGTTT at -42:+17, Kempf B, et al. (1996): PE
- amyE, alpha-amylase: site TTCACTCTGCCAAGTTGTTTTGATAGAGTGATTGTGATAATTTTAAATGTAAGCGTTAACAAAATTC at -50:+17, Nicholson WL, et al. (1987): S1; Chambliss GH, et al. (1988): Genetics and biotechnology of Bacilli, vol.2 p.85-89: S1
Operon ansAB
  - ansA, exported L-asparaginase: site ATAATAATGTCTTGCGTATTTTATTTTCCGTGTCTATAATTGCATTAAAAGTATGCGAAAAGCG at -45:+19, Sun DX, et al. (1991): PE
  - ansB, L-aspartase (aspartate ammonia lyase)
- antE, hypothetical protein: site CTTTTGTATTTATTAACAAATGATGGTAAAATTTCTTCAGGAG at -38:+5, Wang LF, et al. (1999): S1
- aprE, serine alkaline protease (Ca(2+)-dependent subtilisin E): site AAAATCATCTCAAAAAAATGGGTCTACTAAAATATTATTCCATCTATTACAATAAATTCACAGAATAGTCTTTTAAG at -59:+18, Henner DJ, et al. (1988): PE NB DP; Ferrari E, et al. (1988): RG PE DP NB; Park SS, et al. (1989): DP S1, in-vitro transcription assay
- aprX, alkaline serine protease: site ACTTACCAAACCTATCATCTGTTCATAGAGTATACAGAGAACCTTATAA at -37:+12, Valbuzzi A, et al. (1999): PE DP RG
Operon araABDLMNPQ-abfA
  - araA, L-arabinose isomerase: site AAAGATTGACAGTATAATAGTCAATTACTATAATAAAATTGTTCGTACAA at -50:+10, Sa Nogueira I & Ramos SS (1997): PE HM
- araE, arabinose-related compounds permease: site AACATTGACAGAAAATGCAAACAAGATTATTCTATATTTGTACG at -39:+5, Sa Nogueira I & Ramos SS (1997): PE
- araR, transcriptional repressor of the ara regulon (LacI family): site AATGTTTTCTTACAAAGAACGCTGTGATATACTGAAATTTGTCCGT at -40:+6, Sa Nogueira I & Ramos SS (1997): PE
- arfM, transcriptional regulator: site AGGCTGTGAAATACATCACTGCTGTACAGGCTCAGTCGAGCTACACTAAAGCTATCCTT at -52:+7, Cruz Ramos H, et al. (1995): PE; Marino M, et al. (2001): PE
Operon argCJBD-carAB-argF
  - argC, N-acetylglutamate gamma-semialdehyde dehydrogenase: site AATATACGATTGAATTAATTTTTATTCATGTTATAATGTTAAATAATTTCACAAAGACCAA at -44:+17, O'Reilly M, et al. (1994): PE; Smith MC, et al. (1986): S1, mung-bean nuclease mapping
Operon arsR-yqcK-arsBC
  - arsR, transcriptional regulator (ArsR-arsenate); skin element: site ATTGATTTATTTGCTTGCATTAATTTAAAAATCATGAGTATAATAAATACATCAAAAAAA at -50:+10, Sato T & Kobayashi Y (1998): PE HM
Operon spoVFAB-asd-dapG-dapA
  - asd, aspartate-semialdehyde dehydrogenase: site AATTCGGTCATCACCCGCATATTCTATGGTAAAATAAAACGTAAAATCATAGTCAAATC at -41:+18, Chen NY, et al. (1993): PE
- bglC, aryl-phospho-beta-d-glucosidase: site AGAAATTAGGTTGATAGACAATCATGAGAAAGATTTTTACAATGAGTTCGTGCTCATAAGAAGTGTA at -49:+18, Robson LM, et al. (1987): S1
Operon bglPH-yxiE
  - bglP, phosphotransferase system (PTS) beta-glucoside-specific enzyme IIBCA component: site AAAATGAAAGCGTTGACATCTCACGAATCTAGTGCTAAAGTATACCTACA at -47:+3, Le Coq D, et al. (1995): PE
  - bglH, aryl-phospho-beta-d-glucosidase
  - yxiE, phosphate starvation protein (universal stress protein A family)
Operon licT-bglS
  - bglS, endo-beta-1,3-1,4 glucanase: site TTTCCCTGATGATATTGACCTAGTACAAAAAGAATGTACAATCAAGATATAGT at -48:+5, Schnetz K, et al. (1996): PE
Operon blt-bltD
  - blt, efflux transporter (promiscuous, acetylated polyamines efflux): site CTCCTTGACTATACGGTAACCATATACCTTATGATTTGATTGTAC at -41:+4, Baranova NN, et al. (1999): RO
  - bltD, spermine/spermidine acetyltransferase
Operon bmrU-bmr-bmrR
  - bmr, multidrug-efflux transporter: site TCCGTTGACTCTCCCCTAGGAGGAGGTCTTACAGTATAAGGGATA at -41:+4, Baranova NN, et al. (1999): RO
  - bmrR, transcriptional regulator (MerR family)
- bsrB: site CTGACCTCTTGATTAAAAGCGCCTGATGGTGTACTATATTAAAGAAGCT at -43:+6, Ando Y, et al. (2002): NB PE
Operon ccdA-yneIJ
  - ccdA, cytochrome c-type biogenesis protein CcdA; thiol-disulfide oxido-reductase: site TCAAATGAGAAGGAGTATAATGTCTCAATGTCAAATTAAATTATATAAG at -44:+5, Schiott T & Hederstedt L (2000): PE NB
  - yneI, putative response regulator (CheY homolog): site TCGTACTACTACTAATCCTTTTGTTTTTGGTACAATAAGACTATTAT at -42:+5, Schiott T & Hederstedt L (2000): PE NB
  - yneJ, putative integral inner membrane protein: site TCAAAATGGTTTTTTTTATTGTTTTGGAGTATAGTATATAGTATCAA at -42:+5, Schiott T & Hederstedt L (2000): PE NB
Operon ykuJK-ykzF-ykuL-ccpC
  - ccpC, transcriptional repressor of citB and citZ: site GGGCTTGAATAAGAAACTAAGATTTTATTAGAATGGGAGATAAGAAAAACTTAT at -44:+10, Kim HJ, et al. (2002): PE
Operon cdd-era
  - cdd, cytidine/deoxycytidine deaminase: site TTTTTAGAAATGGGCGTGAAAAAAAGCGCGCGATTATGTAAAATATAAAGTGAT at -48:+6, Wang PZ & Doi RH (1984): S1 RO; Song BH & Neuhard J (1989): HM
  - era, maturation of 16S RNA and assembly of 30S ribosomal subunit GTPase
Operon cggR-gapA-pgk-tpiA-pgm-eno
  - cggR, transcriptional regulator of gapA: site CTTAACAGTTGAATAAACAATTCCACCCTGTTAAAATAATTAAAGAAAGCAGAAAT at -42:+14, Ludwig H, et al. (2001): PE
  - pgk, phosphoglycerate kinase: site AAAGGACCTGACTTGGTTCTTTCGAATAGAAGCGCTATAATGAAAGCGGACAAGGGAA at -49:+9, Ludwig H, et al. (2001): PE
- citA, citrate synthase I: site CCCTTTAAAATATTGATTATTTTTTAAATATTATATTTACTATAATAACAGAAAAGGATAGGGGG at -47:+18, Jin S, et al. (1994): PE
- citB, aconitate hydratase (bifunctional aconitase): site AAAAACATTGATATTTACTTATGTATGATTTTGTTTTAATATGAAATTGTGAGAAAATTGTGATGG at -48:+18, Whipple FW, et al. (1992): RO
- citG: site AAACCTTAGTAGAGGTTATCTTTTCCTGTTAAAAAAATGATATACTGTGTTAGAGTA at -50:+7, Feavers IM, et al. (1988): S1; Tatti KM, et al. (1990): PE; Price VA, et al. (1990): DB; site TTTTCCTGTTAAAAAAATGATATACTGTGTTAGAGTATTTCATGGAGTAAG at -44:+7, Feavers IM, et al. (1988): S1; Tatti KM, et al. (1990): PE; Price VA, et al. (1990): DB
Operon citM-yflN
  - citM, transporter of divalent metal ions/citrate complexes: site ACAAAAAAACCAAATTATTTACTTGCGGTTGGTTTTCCCATACGATGGCAAAAAGGCAAG at -48:+12, Yamamoto H, et al. (2000): PE
- citR, transcriptional regulator CitR (LysR family): site CCCTATCCTTTTCTGTTATTATAGTAAATATAATATTTAAAAAATAATCAATATTTTAAAGGGAA at -46:+19, Jin S, et al. (1994): PE
Operon citZ-icd-mdh
  - citZ, citrate synthase II: site TATAGGTAAACATTTAACAAATGTCTGATTATTGTTTATAATGAGAATAGGCTTAAACTTAAATAA at -48:+18, Jin S, et al. (1994): PE
  - icd, isocitrate dehydrogenase: site GCCTCTTGTTCAGACATCAAAATTGGGTTACACTTTAAATTGAATGTTAGGAAAAATCATTTT at -45:+18, Jin S, et al. (1994): PE
- clpE, ATP-dependent Clp protease (class III stress gene): site AGACTTGAAAGTCAAAGATAGTCAGAGTATACTATTAATCAAAG at -39:+5, Derre I, et al. (1999): PE; site TGGTTTGAATGCCGTTAAGTTTGCCGTATACTAATAGTCAAAG at -38:+5, Derre I, et al. (1999): PE
- clpP, ATP-dependent Clp protease proteolytic subunit; Maxwell's demon: site AGGCCAGCTTTTTGTTTGACCTTTATTGACCAAAAATGTATCATGTAACTACATACTTACCTAAAAGGTG at -50:+20, Gerth U, et al. (1998): PE HM
- clpX, protein unfolding ATPase required for presentation of proteins to proteases; Maxwell's demon: site AACACATTGTTACCGTCTTTTTGGAAAGTATGGTAAAATGCAATACATAC at -46:+4, Gerth U, et al. (1998): PE
Operon codV-clpQY-codY
  - codV, site-specific tyrosine recombinase for chromosome partitioning: site GTATTGATTGCAACCTGAGCGCGATTTGTGATACCATTTAAAAGCCCTT at -43:+6, Slack FJ, et al. (1995): PE
  - clpQ, two-component ATP-dependent protease (N-terminal serine protease)
  - clpY, two-component ATP-dependent protease (ATPase and chaperone)
  - codY, transcriptional regulator, GTP and BCAA-dependent
Operon comA-yuxO
  - comA, two-component response quorum-sensing regulator: site CGGAAACGACTTGGCACAGGCCAAGTCTTTTTTATAAAATGGAAAAGAGTGAGTAAAAGGGA at -43:+19, Weinrauch Y, et al. (1989): S1
  - yuxO, putative proofreading thioesterase in bacillibactin biosynthesis
- comC, membrane prepilin peptidase: site TTGAATATTCCCAATTGGAGCTCAGGATGTCCATTTTGCTACAATCCATACCAGAACTCAATGAGTAAA at -53:+16, Mohan S, et al. (1990): PE
Operon comEABC
  - comEA, membrane bound high-affinity DNA-binding receptor: site ATGCTTTTTTATGCTTTTGCAGTACAGACGAACGTATGACATACTCGTCTACACATGAAACTGCTTTTT at -50:+19, Hahn J, et al. (1993): PE S1
Operon comFABC-yvyF-flgM-yvyG-flgKL
  - comFA, ATP-dependent helicase competence protein: site TATTTTAATAGTTGGACAGAAAATATTCATTCAGGCATACTGTTTCGAAAGGAGGCGTGCTATGT at -46:+19, Londono-Vallejo JA, et al. (1993): PE S1
Operon comGABCDEFG-yqzE
  - comGA, membrane associated ATPase of the pilin platform for DNA competence: site ACGTTTTCCCTGTTTGATTACCTTTTCTTCTTTTTCTACAATATGCGTTGAAAGGAGAGGGAATCA at -49:+17, Albano M, et al. (1989): PE
  - comGB, membrane pilin platform component of the DNA transport machinery
  - comGC, pilin-like component of the DNA transport membrane pilin platform
  - comGD, membrane component of the DNA transport pilin platform
  - comGE, component of the DNA transport pilin platform
  - comGF, component of the DNA transport pilin platform
  - comGG, component of the DNA transport pilin platform
  - yqzE
- comK, competence transcription factor (CTF): site AAATGTTAAAAAAACCTGTCGTTTTACAAAAACAGATGATAGATTATTAGTATAAATTTTGCAGAAAAA at -49:+20, Van Sinderen D, et al. (1994): PE
Operon comQX
  - comQ, isoprenyl transferase (pre-ComX modification): site AAAAACGAAAAACCTGCTGTCCTTTAAATGTCCCATTTAGTAAAATGGAATGGGAGGGGGGAAGTCGTT at -51:+18, Weinrauch Y, et al. (1991): PE
  - comX, competence pheromone precursor (pheromone peptide aa 46->55, geranyl-modified)
- csbA, conserved membrane protein of unknown function: site ACGATTGTCCGATTCTTCATTTTTTACTATAATCAGATCAGATG at -40:+4, Boylan SA, et al. (1991): PE DB RG
- cspB, major cold-shock protein, RNA helicase co-factor, RNA co-chaperone: site AATTTCAATAAGCAGTTGTTTTTTCTGAAGATTACTGGTAGAGTAAAGGTAATTATTTTTGTTCGAAC at -50:+18, Willimsky G, et al. (1992): PE
Operon cssRS
  - cssR, folding stress-sensitive two-component response regulator: site TCATCCTACATCTTCCTCGCTCTTTTTCTCTTCCTTTCTTCCCTTAACCATATCATAAACAAACATTGTGGG at -63:+9, Darmon E, et al. (2002): PE; site TATGAAAATTGCCTGCCGTATGTTAAAACTAGTTTATAATGACGTTGAAAGGATGTG at -46:+11, Darmon E, et al. (2002): PE
  - cssS, folding stress-sensitive two-component sensor histidine kinase
- ctaA, heme-A synthase: site GGAATTGCCACAAAACACATATTCGCTTACACTTGGAACGTATATAAA at -39:+9, Paul S, et al. (2001): PE, in-vitro transcription assay
Operon ctsR-mcsAB-clpC-radA-yacK
  - ctsR, transcriptional regulator of class III stress genes: site CGAGAAAGTTGAAAATTCTCGAGAAACGGCTTATAGTAAGATTAAAGTCAAA at -43:+9, Kruger E, et al. (1996): NB PE
Operon cydABCD
  - cydA, cytochrome bb' ubiquinol oxidase (subunit I): site GGCTTTATTTTTGAAATGAATCGTTGTAAAGTACTTAATATGAACCAG at -39:+9, Winstedt L, et al. (1998): PE RG NB
Operon cysHP-sat-cysC-ylnDEF
  - cysH, (phospho)adenosine phosphosulfate reductase: site AGTCGGGTTGACTTATGTTAGAATTGTGCTAAAATTTACTACAAATCTAAAAACT at -39:+16, Mansilla MC, et al. (2000): NB DP
- cysK, cysteine synthase: site AAGTGATTGACAAAAAATTTTGAAATTGATAGATTATATACATAATACC at -41:+8, Van der Ploeg JR, et al. (2001): PE
Operon dctSRP
  - dctP, C4-dicarboxylate transport protein: site TCATAAACTTCCCCAGACTGTATGAAAACGCTATCATTCTAGTAAGAAAG at -43:+7, Asai K, et al. (2000): PE
Operon degSU
  - degU, two-component response regulator: site GACAATAGATTCGAAAATAGGTCTTGGGACATTTATTATGATTAAGGTTCC at -44:+7, Yasumura A, et al. (2008): PE; site AAAAGGCATATTGACCGAATGCTAGAGTATATAGAACAATAATACAAGGA at -45:+5, Yasumura A, et al. (2008): PE
  - degS, two-component sensor histidine kinase [DegU]: site ATTCGTACAGTCTTTAGAATTTTTGTGCGTATTTTGGTATCATAAAGAGTAGATAGTATATAAAAAT at -52:+15, Msadek T, et al. (1990): PE
- degQ, pleiotropic regulator: site TTTGCATACTTTTCGGTGAAAAATGAGCCGAAAGCAGACACACTATTAGTAACAGATCAAATACCTAG at -48:+20, Yang M, et al. (1986): S1
- des: site GTGTGCTACTACAAAAGACTTCTCTCATTAGCGTATACTGAACCGAGA at -43:+5, Aguilar PS, et al. (1999): PE HM
Operon dhbACEBF
  - dhbA, 2,3-dihydro-2,3-dihydroxybenzoate dehydrogenase: site ATATTTGACTGTCACATGACATTTGGATATGATTATTTTT at -39:+1, Rowland BM & Taber HW (1996): PE
Operon murE-mraY-murD-spoVE-murG-murB-divIB-ylxWX-sbp
  - divIB, cell-division initiation protein: site ATCGCTGATTCAAGTTCTGACTGAAGCTGTTCATATGATATACTGTAAGCAAACGACAAACGGCA at -50:+15, Harry EJ, et al. (1994): PE DB SDM RG DP NB
Operon dnaAN
  - dnaA, chromosomal replication initiator informational ATPase: site TTGTGACAACCATTGCAAGCTCTCGTTTATTTTGGTATTATATTTGTGTTTTAACTCTTGATTAC at -47:+18, Moriya S, et al. (1988): S1; Ogasawara N, et al. (1985): S1
Operon lepA-hemN-hrcA-grpE-dnaKJ-yqeTUV
  - dnaJ, co-factor of molecular chaperone: site AAAGGAATTGAAAAATCATAATTCAAAATGATACAATCTAATTTATGTGAGAA, Homuth G, et al. (1997): NB
  - hrcA, transcriptional regulator of heat-shock genes: site TGGGTGAGTTATAATTGACATTTTTCTTGTGGTTTGATACTTTTGTTATAGAATTAGCACTCGCTTA at -49:+18, Wetzstein M, et al. (1992): PE NB; Homuth G, et al. (1997): NB
  - lepA, ribosomal elongation factor, GTPase: site ACTTTTCTCTTTCTTGTTTTACATTGAATCTTTACAATCCTATTGATATAATCTAAGCTAGTGTATTTTG at -58:+12, Hippler B, et al. (1997): PE
Operon dppABCDE
  - dppA, D-alanyl-aminopeptidase: site TTCCCAGTTATATTGCATTTTTCCTCTTTTTTTAATATAATTTGTTAGAATATTCATAATTTAGT at -46:+19, Slack FJ, et al. (1991): PE
Operon deoR-dra-nupC-pdp
  - dra: site ATTGAACAAAATTTCAATTACCAATTTACATATGTTCAAAAGTCGGTTATGCTAAAAAATATCTTAACAA at -58:+12, Saxild HH, et al. (1996): PE
  - nupC, pyrimidine-nucleoside Na+(H+) cotransporter
  - pdp, pyrimidine-nucleoside phosphorylase
Operon drm-punA
  - drm: site AATACATTGTCAACGGGAATGAAAACGGTTTATACTTGAGTTGTCAGACCTCTTAGCGA at -42:+17, Schuch R, et al. (1999): PE; site TATACTTGAGTTGTCAGACCTCTTAGCGATACAATAGACGTATAGAA at -41:+6, Schuch R, et al. (1999): PE
  - punA
Operon fabHAF
  - fabHA, beta-ketoacyl-acyl carrier protein synthase III 1: site AATATATTGCCATGTGAAAAAAAATAGGATAGAATTAGTACCTGATACTAATAA at -40:+14, Schujman GE, et al. (2003): PE
  - fabF, beta-ketoacyl-acyl carrier protein synthase II (involved in pimelate synthesis)
Operon yfhQ-fabL-sspE
  - fabL, enoyl-acyl carrier protein reductase III: site ACCTGGTATGGAATATTTCAGTGTTTTTCGGTAAAGTAAAACAAGTGT at -43:+5, Yamamoto H, et al. (1999): NB PE; site TTGATTGGCCTTCTTCGTTCAAATAAGGCATAATTTGCTGAAAGG at -39:+6, Yamamoto H, et al. (1999): NB PE
Operon fapR-plsX-fabDG
  - ylpC: site ATCGTTGCATTCCAATCTATGAAATTATATACTACTATTAGTACCTAGTCTTAATTGTCCGGA at -45:+18, Schujman GE, et al. (2006): PE
- fbp, fructose-1,6-bisphosphatase: site GTTTTAATTGTCTCTAAAAGCAGTTATGCGGTACTATCATATAAAGGTCCA at -46:+5, Fujita Y, et al. (1998): PE
Operon feuABC-ybbA
  - feuA, ferri-bacillibactin-binding lipoprotein: site GGAATTTGTCCATGGTGTTATATCTGTTCATTCTCTATAATTCCAATTGATAA at -45:+8, Fuangthong M & Helmann JD (2003): PE; site CAGGAATTTGTCCATGGTGTTATATCTGTTCATTCTCTATAATTCCAATTGATAATAGTT at -50:+10, Gaballa A, et al. (2007): PE
Operon fla-che
  - flgB, flagellar component of cell-proximal portion of basal-body rod: site CGAACTTCATAGACTTTATGCCTGTTATTTCTTACAATAAGCATATA at -44:+3, West JT, et al. (2000): PE DP, Western blot; Estacio W, et al. (1998): PE
  - sigD, RNA polymerase sigma-28 factor (sigma-D): site ATATTCGAACTGTTAAACAAGGTGAAAAAACGATTTAATTAAGGTATTAGG at -44:+7, Allmansberger R (1997): PE DP
Operon ftsAZ
  - ftsA, cell-division protein essential for Z-ring assembly: site AAGCCACATTCATTGTATTGTTGTTCCGCAAATAATAGAATAGAAATGATCGAAATGTGAGGAGG at -47:+18, Gonzy-Treboul G, et al. (1992): PE RG; Fukuchi K, et al. (2000): DP RG; site CAATAAGTTTAGCTTTTCTGGGAGTCCATCTTGGTGTAGACTTGTATTTAGCAGGTATATTCGCAT at -48:+18, Gonzy-Treboul G, et al. (1992): PE RG; Fukuchi K, et al. (2000): DP RG
- ftsH, ATP-dependent cytoplasmic membrane protease: site ATTGTTTGTATTGGAATGATTTTCTATGGTACTATTGAACATAGTTGTG at -42:+7, Deuerling E, et al. (1995): PE
- fur, transcriptional regulator for iron transport and metabolism: site TATAGTTGGAACTCTGCGCGTATTTTGTTATAATGAGTCATGGAATGC at -39:+9, Fuangthong M, et al. (2002): PE HM
Operon gapB-speD
  - gapB, glyceraldehyde-3-phosphate dehydrogenase (NADP-dependent, gluconeogenesis): site TTATCAATATGTACTGGCGAATTTGTTTTAATGTGTTATACTAATTTTAGATAGTAAC at -48:+10, Servant P, et al. (2005): PE
  - speD, S-adenosylmethionine decarboxylase: site GCACCTTGCAAATTAGACTTAAACACAGTATACTATTTTTCGTGAA at -40:+6, Sekowska A, et al. (2000): PE NB
- gabP, gamma-aminobutyrate (GABA) permease; proline permease: site AATTTTCGACAAACTGTATATTTATGATAGAGTTTCAATTATCATAATA at -40:+9, Ferson AE, et al. (1996): PE HM; site AAACTGTATATTTATGATAGAGTTTCAATTATCATAATATTCAGTAATGA at -42:+8, Ferson AE, et al. (1996): PE HM
- gabR, transcriptional regulator (GntR/MocR family) with PLP binding site (GabR-GABA-PLP aldimine): site TCGGTATTTTCTTATCATTCTGACTTCTCTTTGGTATGATGAAAAGTACCA at -45:+6, Belitsky BR & Sonenshein AL (2002): PE
Operon gabTD
  - gabT, 4-aminobutyrate aminotransferase: site TTGGTACTTTTCATCATACCAAAGAGAAGTCAGAATGATAAGAAAATACCGACAGGG at -39:+18, Belitsky BR & Sonenshein AL (2002): PE
- galE, UDP-glucose 4-epimerase: site AAATGGATGTGGACCGGTTCTAAACACTATATAATGAAAACAGGTCATT at -41:+8, Krispin O, et al. (1998): PE
Operon gcaD-prs-ctc
  - gcaD: site CATGAAGTCTCCTTGAAATCAGAAGATATTTAGGATATATTTTTCTATGGATAAAAGGGATATTG at -48:+17, Moran CP Jr, et al. (1982): RO, dinucleotide priming; Henkin TM, et al. (1988): Genetics and biotechnology of Bacilli, vol.2 p.63-67: SDM RG RO; Whipple FW, et al. (1992): RO
  - prs, phosphoribosylpyrophosphate synthetase
  - ctc, ribosomal protein BL25 (Ctc), binding 5S RNA
Operon ggaAB
  - ggaA, pseudo: site TGATGATTTACATTTTTAAAGAGCCTTAACTTTTATAGGAACATATGCTATTATTGTTTATTATTAATGGAACGTAAAAAATATG at -59:+26, Freymond P-Ph, et al. (2006): PE
  - ggaB, poly(glucosyl N-acetylgalactosamine 1-phosphate) glucosyltransferase
Operon glnRA
  - glnR, transcriptional regulator (nitrogen metabolism): site TCCTTACATCGTATTGACACATAATATAACATCACCTATAATGAAACTAAGTTAAGAAAAGGAGGA at -49:+17, Strauch MA, et al. (1988): RO
  - glnA, glutamine synthetase
- glpD, sn-glycerol-3-phosphate oxidase (FAD-dependent): site GCAGCTATGGCTTTTAAATAAAGTAATACTATGGTATAATGGTTACAAGTTAATAAGAACGGTC at -46:+18, Holmberg C & Rutberg B (1991): PE
Operon glpFK
  - glpF, glycerol permease: site GACGGAAAGTGATTGACACCGCTTTCATGCACTGATACAATTGCACTAGGTTAATACATTGTGAT at -47:+18, Holmberg C, et al. (1990): PE
  - glpK, glycerol kinase (sn-glycerol-3-phosphate generating)
Operon glpTQ
  - glpQ, glycerophosphodiester phosphodiesterase (exolytic cleavage of individual teichoic acid monomer units): site AATAGTTTTCCAACACGCCGTTTACATCCGTTTTTTATTATGAAAGACAGGTAGTG at -46:+10, Antelmann H, et al. (2000): NB PE
  - glpT, sn-glycerol-3-phosphate permease: site GAAAATTACCCGTTTACATTCGCTCCGGACTATGATAATTTAAGAAAGCGCTATCATGATAAG at -45:+18, Nilsson RP, et al. (1994): S1
Operon ybgJ-ybgH
  - ybgJ: site AAAATGTTTTTGTCGTATTTTGTATGATTCTGTAGTCTCCATTATACAGTAATTATACCTTCCGCTATTATGAAA at -55:+20, Satomura T, et al. (2005): PE
  - ybgH
Operon gltAB
  - gltA, glutamate synthase (large subunit, NADP-dependent): site CTAAATTATATATTGTTTATATCGTTTTGAAAACCTACAATGATTATAGAGTTGTTAGATTTTAT at -47:+18, Bohannon DE, et al. (1989): S1; Belitsky BR & Sonenshein AL (1997): PE
- gltR, transcriptional regulator (LysR family): site TCTAAGCTTTAGTTTACATGAAGCTCTGCTATCATATATAATTCAAAATTAAGATGGAA at -50:+9, Belitsky BR & Sonenshein AL (1997): PE
- gltC, transcriptional regulator (LysR family) (GltC-glutamate): site TCATTGTAGGTTTTCAAAACGATATAAACAATATATAATTTAGATCAAAAGAATCTCAAAATG at -46:+17, Bohannon DE, et al. (1989): S1
Operon gltX-cysES-yazC-yacOP
  - gltX, glutamyl-tRNA synthetase: site GGCTAACTTGTTTTGATGCCGGGTCTATTTGGTGGTAGAATAGATTCATACATTTTTGCCTGA at -52:+11, Gagnon Y, et al. (1994): S1
- glyA, serine hydroxymethyltransferase: site ATCTTTTACATCGGCCTTAAAAACCATGTACAATAGTGATGGTAAA at -41:+5, Saxild HH, et al. (2001): PE RG
Operon gntRKPZ
  - gntR, transcriptional regulator (GntR-gluconate): site ATGAAAGTGTTTGCATAAAAGAAATATTCACGTTATCATACTTGTATACAAGTATACTCCTTG at -47:+16, Fujita Y, et al. (1986): S1
  - gntZ, 6-phosphogluconate dehydrogenase (NAD+-dependent): site CGTTGCTGGACTGGGATTCATTTTATTGTTAAGTTTAGTTGTATGAAATTAAGAAGGAGCTGTAACAC at -42:+26, Fujita Y, et al. (1986): S1
Operon groESL
  - groES, chaperonin small subunit: site CTTATCACTTGAAATTGGAAGGGAGATTCTTTATTATAAGAATTGTGTTAGCACTCTTTAG at -43:+18, Li M, et al. (1992): PE
  - groEL, chaperonin large subunit
- gtaB, UTP-glucose-1-phosphate uridylyltransferase: site AAAGCTTGTTTAAAAATGGTTTATCCGATATCATAAAAATGTGTAAA at -40:+7, Varon D, et al. (1993): PE
- guaA, GMP synthetase: site AGAAGATGGTCTTGACCGCTTATCGACGTGTTGTTAGAATTAGTGAATATTATCGGAGTCTGGG at -46:+18, Mantsala P, et al. (1992): PE
- guaD: site TTAAGAATGTTCTTTGCATTCTTTTCGGCTATACTAATAACACTCTATT at -41:+8, Nygaaard P, et al. (2000): PE HM
- gudB, cryptic glutamate dehydrogenase (active after removal of a 9 bp insert): site TTTATTCTATGCACAGATCATATGAAGGTGTATACTATTCTCTGAAAGGG at -43:+7, Belitsky BR & Sonenshein AL (1998): PE
Operon gutBP
  - gutB, glucitol (sorbitol) dehydrogenase: site GCAGGAAAGGCTGTTGAACGTGTTAAAAAGCAGATAAAATGGGGGCAGTAACAGAGAAAACAAA at -46:+18, Ye R, et al. (1994): PE SDM
  - gutP, H+-glucitol symporter; prophage region 3
- gyrA, DNA gyrase (subunit A): site AGCAATTTAATGTGTATAATCATAAGTTTATTGATATAATGGAGAATAGTGAAATCGTATTGAA at -45:+19, Ogasawara N, et al. (1985): S1
- hbs, non-specific DNA-binding protein HBsu: site AATGCTTGATATGGCTTTTTATATGTGTTACTCTACATACAGAAATTCTTCACTTTGT at -40:+18, Micka B, et al. (1991): PE NB; Micka B & Marahiel MA (1992): PE NB; Fernandez S & Alonso JC (1999): RG PE; site TAAATCCTTGACGAGCAAGGGATTGACGCTTTAAAATGCTTGATATGGCTTTT at -42:+11, Fernandez S & Alonso JC (1999): RG PE
Operon hemAXCDBL
  - hemA, glutamyl-tRNA reductase: site TTTTAAAATCTGTTCACATTTTGTGAAAGAAACTATGTTATAATTATTATAAATAATGAGTTCTATGT, Hansson M, et al. (1991): S1
- hemZ, coproporphyrinogen III oxidase: site CCGGATTGATTTTAGCAGTTTATTTCTGTACACTAAAGAAAGTTTT at -40:+6, Homuth G, et al. (1999): PE NB
- htpG, class III heat-shock protein (ATP-dependent molecular chaperone HSP90): site ATCTAATTGACAATTGTCATCTTATGTGATAAATAGATGCTGAAAA at -41:+5, Schulz A, et al. (1997): PE NB
- htrA, membrane bound serine protease Do, quality control protease and chaperone (heat-shock protein): site TAATCTTTTCATTTTTATCCCACAGTTTTTGTTTATGATAAACTCAAGTCA at -44:+7, Noone D, et al. (2000): PE RG
Operon hut
  - hutP, transcriptional antiterminator: site AAAAAACCTTTTGACTTCTGCTGCTGAACCAATTAATATAATACTCAGTTAATAGTTATCAGA at -46:+17, Wray LV Jr, et al. (1994): PE
Operon ilvBHC-leuABCD
  - ilvB, acetohydroxy-acid synthase (large subunit): site AAAAAATGCTGTTGACACTGCGTCCAAAGCGGCGTAATATGAGTTCAACAAAAGATAAATGCAA at -45:+19, Grandoni JA, et al. (1992): PE SDM RG
  - ilvH, acetohydroxy-acid synthase (small subunit)
  - ilvC, acetohydroxy-acid isomeroreductase (NADP-dependent)
  - leuA, 2-isopropylmalate synthase
  - leuB, 3-isopropylmalate dehydrogenase
  - leuC, 3-isopropylmalate dehydratase (large subunit)
  - leuD, 3-isopropylmalate dehydratase (small subunit)
Operon infC-rpmI-rplT-ysdA
  - infC, initiation factor IF-3: site CTTGACTAAAGATCCGGTATTGTGTAGAATAGTTATTGA at -37:+2, Choonee N, et al. (2007): PE
  - rpmI, ribosomal protein L35
  - rplT, ribosomal protein L20
  - ysdA, putative membrane component
Operon iolRS
  - iolR, transcriptional regulator of the iol operon (DeoR family): site CTATTGATTAACTTTTGGTTTTTATTATATATTTATGTTACGTA at -39:+5, Yoshida KI, et al. (1997): PE
  - iolS, putative aldo-keto reductase
- ispA: site CAAATGGCTCTGTCCGAGCGCTTGCTTTTTTCATATAATATGAGGCAACACCCTTGA at -47:+10, Koide Y, et al. (1986): S1
- ydjK: site TTTATATTGACTGAAAGCGTTTTTATAATTATGATAATATCAGATA at -41:+5, Yoshida K, et al. (2002): NB PE FT
Operon kdgRKAT
  - kdgR, transcriptional repressor of the Kdg operon (KdgR-galacturonate): site AAAAAACTCTTCCCAAATTTTAAAATTATGGTATTCTTTTGTTGTAAC at -43:+5, Pujic P, et al. (1998): PE
Operon kinB-kapB
  - kinB, two-component sensor potassium-binding histidine kinase: site ATATTTTACTTCTAATATTTAGTGTTATAATAGATTCATATTTT at -37:+7, Trach KA & Hoch JA (1993): PE
  - kapB, factor required for KinB signal transduction and activation of the phosphorelay to sporulation
- kinC, two-component sensor potassium-responsive histidine kinase regulating cannibalism and biofilm formation: site TACATATTTTACTCAATTATTTGTCGAAGAATGGTACAATAAGTAGAGAAACACAAGCGGCAGG at -46:+18, LeDeaux JR, et al. (1995): PE; Kobayashi K, et al. (1995): PE
Operon ldh-lctP
  - ldh: site TCTCTTGCAAAAGTTTGTGAAGTGTTGCACAATATAAATGTGAAATAC at -39:+9, Cruz Ramos H, e al. (2000): PE
Operon licBCAH
  - licB, phosphotransferase system (PTS) lichenan-specific enzyme IIB component: site CTGAGTGTTTATGAAAGCGATTTCATAATATGATGATAGCAACAGC at -40:+6, Tobisch S, et al. (1997): PE NB
- licR, transcriptional activator of the lichenan operon: site GTTCATTGACTTGCCATTCTCTCCATTATAGAATTTATATAC at -38:+4, Tobisch S, et al. (1997): PE NB
Operon lmrAB
  - lmrA, transcriptional repressor of lmrAB and yxaGH operons (flavonoid and antibiotic resistance): site CAATGAATTTTTCTTGACAATTGATGATTGAATCAAGATAATAGACCAGTCACTAT at -48:+8, Kumano M, et al. (2003): PE
  - lmrB, flavonoid efflux transporter; drug-export protein
Operon lonA-ysxC
  - lonA, class III heat-shock ATP-dependent LonA protease: site TCTTTTCCTTTTTCATATCAGAAAGAAAGGGTATACTACGAGGAGACTGTTTTATAGAAAA at -44:+17, Riethdorf S, et al. (1994): PE; site TGCCGTTTATTGTACAAGGATGAAAAAGTTGTATTATAATGGTTCATACTAAAGTCACGGAGGT at -47:+17, Riethdorf S, et al. (1994): PE
  - ysxC
- lrpC, transcriptional regulator (Lrp/AsnC family): site GAACTGTACTTGTCATTTACAAAAATACCCGAGATAATGTGTACAAAATCAAAAAAGAAGGATGT at -43:+22, Beloin C, et al. (2000): PE
- lysC: site GCAAAAATAATGTTGTCCTTTTAAATAAGATCTGATAAAATGTGAACTAATTTCATAGTTAGATC at -48:+17, Chen NY, et al. (1987): PE; Chen NY, et al. (1988): Genetics and biotechnology of Bacilli, vol.2 p.69-74: PE
Operon lytABC
  - lytA, membrane bound lipoprotein: site AGTTTCATTGTTTCTTAATTTTTCTTTAAAATATAAAATAGGTTGA at -39:+7, Lazarevic V, et al. (1992): PE
- lytR: site AGAGTTGTATTTATTGGAAATTTAACTCATAATGAAAGTAATTT at -39:+5, Lazarevic V, et al. (1992): PE; Huang X & Helmann JD (1998): RG PE RO
- maeN, Na+/malate symporter: site TTAAAAAAATATGAAGTGTTAACGCTTTCTTGTAGACTGTAACAAACAATAC at -40:+12, Tanaka K, et al. (2003): PE
Operon malA-yfiA-malP
  - malA, 6-phospho-alpha-glucosidase: site AACGTGTTACGGGACGAGCTATCTCATGGTATAAATGGAATTGTAAA at -42:+5, Yamamoto H, et al. (2001): PE NB RG
- mecA, adaptor protein controlling oligomerization of the AAA+ protein ClpC: site AAGGTTAAGATGTGGACGGAATGGGTAAAGTGTAGTAAAGTACAATTAATCGGGAGCTTAGATGT at -48:+17, Kong L, et al. (1993): PE
Operon med-comZ
  - med, positive regulator of comK: site AGTGGAAAAGACAATTTTCATCAATTTTCGACAAATATTAAGAAAAACCTT at -40:+11, Ogura M, et al. (1997): PE HM; site AGTGGAAAAGACAATTTTCATCAATTTTCGACAAATATTAAGAAAAACCTT at -46:+5, Ogura M, et al. (1997): PE HM
  - comZ, putative late competence gene
Operon menBEC
  - menB, dihydroxynapthoic acid synthetase: site ACTCATTCACATAGAGAATAAAAGGAGGTCATCATATGGCTGAATGGAAAACAAAACGGACATA at -47:+17, Driscoll JR, et al. (1992): PE
  - menE, O-succinylbenzoic acid-CoA ligase: site GCTGTTTTCTTTTCAATACAGACATTTTACCTCGGAGATGATGACATGCTGACAGAACAGCCCAAC at -50:+16, Driscoll JR, et al. (1992): PE
  - menF, menaquinone-specific isochorismate synthase: site GCTTTGTTTCTTTTTCATTTCTGAAATTAGGTTTATAATAGGTAAGGCAGGCCATTTGGACTG at -45:+18, Qin X, et al. (1996): PE
  - menC, O-succinylbenzoate-CoA synthase
  - menD, 2-oxoglutarate decarboxylase and 2-succinyl-5-enolpyruvyl-6-hydroxy-3-cyclohexene-1-carboxylic-acid synthase
  - ytxM
Operon mmsA-iolBCDEF-idh-iolHI-fbaB
  - mmsA: site ATGATTGACTTATGGGTATTATGCGATTAGAATATAACCAAGAAATG at -39:+8, Yoshida KI, et al. (1997): PE
- mrgA, metalloregulation DNA-binding stress protein: site CTAAATTATAATTATTATAATTTAGTATTGATTTTTATTTAGTATATGATATAATTAAGTCAAC at -60:+4, Fuangthong M & Helmann JD (2003): PE
- mta, transcriptional regulator regulating efflux transporters synthesis (Fur-independent bacillibactin export): site GGGATTGACCCTAACGTTGCGTGATTGTTTACGATAAAAAAGAGG at -41:+4, Baranova NN, et al. (1999): RO
Operon mtrAB
  - mtrA, methylthioribose permease: site CATTCACTTTGCTTTTAGCGGGGCATATGTGCTAGAATCGAAATTAAATGTATTC, Gollnick P, et al. (1990): HM SDS-PAGE RG
  - mtrB, tryptophan operon RNA-binding attenuation protein (TRAP)
Operon nadBCA
  - nadB, L-aspartate oxidase: site ATAAAAAACTCTTGAGTTTATTTTATCCTTGTGTAAATATAGGTGTCAAGACAGGTGTAAACA at -47:+16, Sun D & Setlow P (1993): PE
  - nadC, nicotinate-nucleotide pyrophosphorylase (quinolinate phosphoribosyltransferase)
  - nadA, quinolinate synthetase
- nadE, ammonium-dependent NAD+ synthetase: site TCTCTTGTTCACAGTGAATGAAGACCTGTGCTATATTTAATAGGGA at -43:+3, Antelmann H, et al. (1997): PE
Operon narGHJI
  - narG, nitrate reductase (alpha subunit): site AGTGTGTGACATAGTTCACAAGGAAACACGCTGTCTCTGTTTATAGTGAACTTAGCATCACCTGACT at -52:+15, Cruz Ramos H, et al. (1995): PE; Reents H, et al. (2006): PE
- nasA, putative nitrate transporter: site CACATGTCTTTTCCAGAAAATAATGGTCCTATATCCTTGATTCAGAAAATGTAAAATAATG at -43:+18, Nakano MM, et al. (1995): PE
Operon nasBCDEF
  - nasB, assimilatory nitrate reductase (electron transfer subunit NasB): site TTGTGACACGTTTAATGCGTTAACAATGCATTGTGACATAATTTTTAATAGGAGAAAACTTACGAG at -49:+17, Nakano MM, et al. (1995): PE
  - nasC, assimilatory nitrate reductase (catalytic subunit)
  - nasD, assimilatory nitrite reductase subunit
  - nasE, assimilatory nitrite reductase subunit
  - nasF, uroporphyrin-III C-methyltransferase
Operon nfrA-ywcH
  - nfrA: site TTTCACTTTTGAGATCACTTTTTTTCGGATATGATAAAAAGTGAT at -41:+4, Moch C, et al. (2000): PE
  - ywcH, putative monooxygenase
Operon nifS-yrxA
  - nifS, desulfurase involved in iron-sulfur clusters for NAD biosynthesis: site TTACACCTGTCTTGACACCTATATTTACACAAGGATAAAATAAACTCAAGAGTTTTTTATGGAGA at -47:+18, Sun D & Setlow P (1993): PE
  - yrxA
Operon nrgAB
  - nrgA: site TCTTACATGAAAATGTTTTATCATTCTTTTTTCTCTATAATGAAGAAATATAATAATTGCTTTTT at -47:+18, Wray LV Jr, et al. (1994): PE
  - nrgB
Operon ylxS-nusA-ylxRQ-infB-ylxP-rbfA
  - nusA, transcription translation coupling factor involved in Rho-dependent transcription termination: site GCGTATATCCATTTGCAATAAAAATATGGTTATGGTATAGTTTTATTGGAAATGCTAACGATTA at -46:+18, Shazand K, et al. (1993): PE
Operon odhAB
  - odhA, 2-oxoglutarate dehydrogenase (E1 subunit): site TTTTTTACTATTTTGTGAACAATCAAGGTAGAATCAAATTGCAAACAGTGGTAAAATATCGTTG at -48:+16, Resnekov O, et al. (1992): PE
  - odhB, 2-oxoglutarate dehydrogenase complex (dihydrolipoamide transsuccinylase, E2 subunit)
Operon kinE-ogt
  - ogt, O6-alkylguanine DNA alkyltransferase: site GGGGAACTGGACTTGGGCTTATGGTAAGCTATAAAATTATTGAAGAACATCAAGGCGAG at -48:+11, Morohoshi F, et al. (1989): PE
Operon opuAABC
  - opuAA, L-proline betaine and betonicine ABC transporter (ATP-binding protein): site GATGTTTATAAAGAAATGGTACAGAATAAAAGAGAATATGCTGTTTGT at -43:+5, Kemph B & Bremer E (1995): PE; site AATATGCTGTTTGTGTGGGAAGTTACATAAATGTTACGGTAATAAAGATTGC at -47:+5, Kemph B & Bremer E (1995): PE
Operon opuBABCD
  - opuBA, choline ABC transporter (ATP-binding protein): site GTAAACTTTTTATTTTATAAACTTTATTCTATAATGGGAAGCATTCAATTGTCTG at -42:+13, Kappes RM, et al. (1999): PE
- opuE, proline transporter: site CGCTTGAATGGCCGGGAATACTTTGTTAGGTTAAGTTACCAAG at -40:+3, Von Blohn C, et al. (1997): PE; Spiegelhalter F & Bremer E (1998): NB RG DP SDM
Operon pabBAC-sul-folBK-yazB-yacF-lysS
  - pabB, 4-amino-4-deoxychorismate synthase (para-aminobenzoate synthase): site GAAATTCACTTTTTTCACTAACAACATTGCTTTACAATTAAAAACAAGTA at -43:+7, De Saizieu A, et al. (1997): PE RG NB
- pckA, phosphoenolpyruvate carboxykinase: site ACACACAAAAAACAATAAATAGTATAGACTATTTGAAAATATATGTTATACTAATTCACAATTAGCAAAACACA at -59:+15, Servant P, et al. (2005): PE
Operon pbpD-yuxK
  - pbpD, penicillin-binding protein 4: site CTAAATTTAACCTTCTCGTAATCTCAAAAGAATGGTACGATATGGCTAGAATTTAGGAGAAAAGA at -47:+18, Popham DL, et al. (1994): PE
  - yuxK, putative thiol-disulfide oxidoreductase
- pbpF, penicillin-binding protein 2C (1F class) required for spore germination: site GCCACCTCCTGCTTGCTAGTATATCAAAACAATGGTATAAGTTTCTATTGGCGAGTGCTTCGAAC at -49:+16, Popham DL, et al. (1993): PE
Operon pdhABCD
  - pdhA, pyruvate dehydrogenase (E1 alpha subunit): site AAGGTTTTGGCAAACTGGGGATCGGCTAAAATATAATACGACTTACTGCTGATACTTTAGGGTACCCTAAGTTTGT at -64:+12, Gao H, et al. (2002): NB PE; Hemila H, et al. (1990): NB
  - pdhC, pyruvate dehydrogenase (dihydrolipoamide acetyltransferase E2 subunit): site AGACGTTCTTGAAACAGCAAGAAAAGTGCTTGAATTTTAATCAAACTGCATAATCGAGAGGGAAGATGAACGTTTTCC at -70:+8, Gao H, et al. (2002): NB PE; Hemila H, et al. (1990): NB
- perR, transcriptional regulator (Fur family): site ATCAATTGACAAATTATCGTAGAAAGAGTTACACTAATTATAAACA at -41:+5, Fuangthong M, et al. (2002): PE HM
Operon pheST
  - pheS, phenylalanyl-tRNA synthetase (alpha subunit): site AGTGTTGCGCCAAGCGTTGGATTTCTCTATAATAGAACATAAT at -38:+5, Brakhage AA, et al. (1990): PE S1
  - pheT, phenylalanyl-tRNA synthetase (beta subunit)
- phoA, alkaline phosphatase A: site TTGTTTACATGATCAACAGCCGCATTTAACAAAGTTTCCCTAACATGATAAACGGAATACATTAAAGGAG at -53:+17, Hulett FM, et al. (1994): PE
Operon phoB-ydhF
  - phoB, alkaline phosphatase III (promiscuous, heptaprenylglyceryl phosphate is a substrate): site AAATCGATTAATACTAGCTTAACAGTTTAAAAATATAATTGGGTTGTCA at -45:+4, Chesnut RS, et al. (1991): PE DP; Abdel-Fattah WR, et al. (2005): RG; Allenby NE, et al. (2005): DB AR
Operon phoPR
  - phoP, two-component response regulator: site CGAATTGTCGGAATGTCCTGCTTTCGCTAAAATAAAATCATGAA at -40:+4, Pragai Z, et al. (2004): NB PE; Paul S, et al. (2004): PE, in-vitro reconstitution; site TTTCGCTAAAATAAAATCATGAAACATGTTAAGATGACATAAAAT at -39:+6, Pragai Z, et al. (2004): NB PE; Paul S, et al. (2004): PE, in-vitro reconstitution; site ATTATCCTAATAAAAAGAGAGAAAGGCTTGCTTAATACAGCCTTTCTCTTTTTACT at -46:+10, Puri-Taneja A, et al. (2005): PE, in-vitro reconstitution
  - phoR, two-component sensor histidine kinase
